Automatic matches of the figure's words to Caenorhabditis elegans gene names (unchecked): dbl-1, sma-6, sma-3, daf-2, age-1, pdk-1, akt-1, tol-1, tpa-1, dkf-2, trf-1, sma-2, sma-4, pik-1, tir-1, ikb-1, akt-2, nsy-1, daf-16, sek-1, pmk-1, abt-2, abf-2
Automatic matches of the figure's words to Homo sapiens gene names (unchecked): PDK1, AKT1, AKT2

Caption: Molecular pathways that play central roles in mounting an immune response in C. elegans. (1) TGF-β (or DBL-1) pathway, (2) Insulin signaling pathway, (3) Toll pathway and (4) MAPK pathway. (Collated from [,,,,,,,,,,,]).
Paper: Caenorhabditis elegans as a Model Host to Monitor the Candida Infection Processes. Asmaa B. Elkabti, et al. J Fungi (Basel). 2018 Dec;4(4):123. PMC6309157, F2
Pathway figure: Molecular pathways that play central roles in mounting an immune response
